# 1,4-lactonase
EC 3.1.1.25
Class: Hydrolases > Acting on ester bonds > Carboxylic-ester hydrolases
Systematic name: 1,4-lactone hydroxyacylhydrolase
Also called: gamma-lactonase

[Reaction]
a 1,4-lactone + H2O = a 4-hydroxyacid

[Reactions in KEGG]
L-Gulono-1,4-lactone + H2O <=> L-Gulonate (R02933)
D-Galactono-1,4-lactone + H2O <=> D-Galactonate (R03034)
gamma-Butyrolactone + H2O <=> 4-Hydroxyacid (R03708)

[Substrates]
1,4-lactone; H2O

[Products]
4-hydroxyacid

[Pathways]
Galactose metabolism (map00052)
Ascorbate and aldarate metabolism (map00053)
Metabolic pathways (map01100)

[Comment]
The enzyme is specific for 1,4-lactones with 4-8 carbon atoms. It does not hydrolyse simple aliphatic esters, acetylcholine, sugar lactones or substituted aliphatic lactones, e.g. 3-hydroxy-4-butyrolactone; requires Ca2+.

[History]
EC 3.1.1.25 created 1972, modified 1981

[References]
Fishbein WN and Bessman SP. Purification and properties of an enzyme in human blood and rat liver microsomes catalyzing the formation and hydrolysis of gamma-lactones. I. Tissue localization, stoichiometry, specificity, distinction from esterase. J Biol Chem 241:4835-41 (1966) PMID:4958984
Fishbein WN and Bessman SP. Purification and properties of an enzyme in human blood and rat liver microsomes catalyzing the formation and hydrolysis of gamma-lactones. II. Metal ion effects, kinetics, and equilibra. J Biol Chem 241:4842-7 (1966) PMID:4958985
